Complex: SWI/SNF ATP-dependent chromatin remodeling complex, ACTL6B-ARID1B-SMARCA4 variant
Organism: Mus musculus
Complex Portal accession: CPX-1239
Also called: mammalian SWI/SNF complex; BAF ATP-dependent chromatin remodeling complex; SWI/SNF ATP-dependent chromatin remodelling complex; SWI/SNF complex; SWItch/Sucrose Non-Fermentable complex; BAF complex; BRG1-associated factors complex; BRM-associated factors complex; mSWI/SNF complex; SWI/SNF-A complex

An ATP-dependent chromatin remodeling complex which is recruited to tissue- and lineage-specific promoters and enhancers of target genes and then alters chromatin structure. The precise process is undefined but the complex appears to reduce the superhelicity of the promoter region DNA around nucleosomes and may produce short DNA loops that are detached from the the nucleosomes, enabling access to the promoter region for a range of transcription factors and the pre-initiation complex (PIC). The complex also plays a role in double-strand break and nucleotide excision repair mechanisms and in the decatenation of newly replicated sister chromatids, a requirement for proper chromosome segregation during mitosis. Also targeted to chromatin by phosphatidylinositol-4,5-bisphosphate which promotes the complex binding to actin filaments. The complex additionally interacts with a range of nuclear receptors and the vitamin D receptor (Vdr, P48281) via Smarcd subunits. Regulates cell differentiation in several lineages, such as T cells and myocytes, and specific variants exist in embryonic stem cells (esBAF) and neuronal progenitor cells (npBAF). Acts as transcriptional repressor of neuronal genes in non-neuronal cells by interacting with the REST repressor complex and histone deacetylases (HDACs). In this variant of the complex transcriptional activation is probably driven by the presence of the Arid1b subunit. Removes Polycomb repressive complex 1 and 2 (PRC1 & PRC2) resulting in promoter activation via deubiquitination of H2AK119 and demethylation of H3K27. Activates, among others, transcription of oestrogen-responsive genes, glucocorticoid receptor-dependent genes and genes activating the Notch-signalling pathway. The SWI/SNF complexes have been reported as consisting of 8 to 14 subunits. It is likely that the two ATPases, Smarca2/Brm (CPX-1238) and Smarca4/Brg1 (this complex) do not co-occur in the same complex. Smarcd1 (Baf60a) and Smarcd2 (Baf60b) also may not co-occur. The following proteins may be associated with SWI/SNF (BAF) complex variants, with one or more from each family present in any given complex: Dpf2/Baf45d (Q61103), Brd9 (Q3UQU0), Ss18 (Q62280), Bcl11a (Q9QYE3), Bcl11b (Q99PV8), Bcl7a (Q9CXE2), Bcl7b (Q921K9), BCL7C (O08664). Mutations in several subunits affect tissue and developmental processes such as nervous system and cardiac development and maintenance of pluripotency resulting in tumorigenesis or the development of intellectual disorders.

Properties: MW approximately 2 MDa. May contain 2 instances of each subunit as calculated total MW for all subunits is approximately 1 MDa. While the complex is recruited to chromatin by lineage-specific transcription factors it also binds directly to the DNA via several of its subunits, such as Arid1b, Smarcb1 and Smarce1. Smarce1 also has DNA binding-bending activity.

Gene Ontology: regulation of G1/S transition of mitotic cell cycle (GO:2000045); positive regulation of double-strand break repair (GO:2000781); regulation of nucleotide-excision repair (GO:2000819); SWI/SNF complex (GO:0016514); chromatin remodeling (GO:0006338); double-stranded DNA binding (GO:0003690); ATPase activity (GO:0016887); chromatin (GO:0000785); regulation of mitotic metaphase/anaphase transition (GO:0030071); ATP binding (GO:0005524); DNA binding, bending (GO:0008301); phosphatidylinositol-4,5-bisphosphate binding (GO:0005546); positive regulation of cell differentiation (GO:0045597); positive regulation of T cell differentiation (GO:0045582); regulation of transcription from RNA polymerase II promoter (GO:0006357); regulation of G0 to G1 transition (GO:0070316); positive regulation of myoblast differentiation (GO:0045663); ATPase-dependent chromatin remodeler activity (GO:0140658)

Components:
1. Arid1b (UniProt E9Q6R4)
2. Smarce1 (SWI/SNF-related matrix-associated actin-dependent regulator of chromatin subfamily E member 1, UniProt O54941)
3. Actb (Actin, cytoplasmic 1, UniProt P60710)
4. Smarcc1 (SWI/SNF complex subunit SMARCC1, UniProt P97496)
5. Smarca4 (SWI/SNF-related matrix-associated actin-dependent regulator of chromatin subfamily A member 4, UniProt Q3TKT4)
6. Smarcd1 (SWI/SNF-related matrix-associated actin-dependent regulator of chromatin subfamily D member 1, UniProt Q61466)
7. Smarcd3 (SWI/SNF-related matrix-associated actin-dependent regulator of chromatin subfamily D member 3, UniProt Q6P9Z1)
8. Smarcc2 (SWI/SNF complex subunit SMARCC2, UniProt Q6PDG5)
9. Smarcd2 (SWI/SNF-related matrix-associated actin-dependent regulator of chromatin subfamily D member 2, UniProt Q99JR8)
10. Actl6b (Actin-like protein 6B, UniProt Q99MR0)
11. Smarcb1 (SWI/SNF-related matrix-associated actin-dependent regulator of chromatin subfamily B member 1, UniProt Q9Z0H3)

EC: 3.6.4
Evidence: biological system reconstruction evidence based on inference from background scientific knowledge used in manual assertion (ECO:0005547)
References: PMID 11790558, PMID 18809673, PMID 23644491, PMID 11073988, PMID 9843504, PMID 28408647, PMID 10884406, PMID 9845365, PMID 12620226, PMID 28695822